Glycine biosynthesis in Geobacillus kaustophilus (strain HTA426)

Class: Amino-acid biosynthesis

Sub-pathway: glycine from L-serine
Step 1 of 1: Serine hydroxymethyltransferase, gene glyA (GK3369), UniProt Q5KUI2, EC 2.1.2.1
  (6R)-5,10-methylene-5,6,7,8-tetrahydrofolate + glycine + H2O = (6S)-5,6,7,8-tetrahydrofolate + L-serine [RHEA:15481]
  Cofactors: pyridoxal 5'-phosphate
  Location: Cytoplasm
  Evidence for the pathway: by sequence model
